SEED subsystem: DNA-replication

Functional roles, each with the reactions it catalyses.

Chromosomal replication initiator protein DnaA
  (nothing) <=> DNA replication (rxn13783)
DNA polymerase III alpha subunit (EC 2.7.7.7)
  (nothing) <=> DNA replication (rxn13783)
DNA polymerase III beta subunit (EC 2.7.7.7)
  (nothing) <=> DNA replication (rxn13783)
DNA polymerase III delta prime subunit (EC 2.7.7.7)
  (nothing) <=> DNA replication (rxn13783)
DNA polymerase III delta subunit (EC 2.7.7.7)
  (nothing) <=> DNA replication (rxn13783)
DNA polymerase III subunits gamma and tau (EC 2.7.7.7)
  (nothing) <=> DNA replication (rxn13783)
DNA primase (EC 2.7.7.-)
  (nothing) <=> DNA replication (rxn13783)
Helicase PriA essential for oriC/DnaA-independent DNA replication
  (nothing) <=> DNA replication (rxn13783)
Helicase loader DnaI
  (nothing) <=> DNA replication (rxn13783)
Replicative DNA helicase (EC 3.6.1.-) [SA14-24]
  (nothing) <=> DNA replication (rxn13783)

Class: DNA Metabolism > DNA replication